MNXR131510: acyl-CoA hydrolase

Reaction: 2-methylbut-2-enoyl-coenzyme A + H2O = 4 H(+) + CoA + 2-methylbut-2-enoic acid
Mass and charge balanced.
Compounds:
- 2-methylbut-2-enoyl-coenzyme A (MNXM1364001; chebi:11614), C26H42N7O17P3S, charge 0, SMILES CC=C(C)C(=O)SCCNC(=O)CCNC(=O)[C@H](O)C(C)(C)COP(=O)(O)OP(=O)(O)OC[C@H]1O[C@@H](N2C=NC3=C2N=CN=C3N)[C@H](O)[C@@H]1OP(=O)(O)O
- H2O (WATER; mnx:WATER), H2O, charge 0, SMILES [H]O[H]
- H(+) (MNXM1; mnx:PROTON), H, charge 1, SMILES [H+]
- CoA (MNXM727276; chebi:57287), C21H32N7O16P3S, charge -4, SMILES CC(C)(COP(=O)([O-])OP(=O)([O-])OC[C@H]1O[C@@H](N2C=NC3=C2N=CN=C3N)[C@H](O)[C@@H]1OP(=O)([O-])[O-])[C@@H](O)C(=O)NCCC(=O)NCCS
- 2-methylbut-2-enoic acid (MNXM734655; chebi:36432), C5H8O2, charge 0, SMILES CC=C(C)C(=O)O
EC numbers: 3.1.2.20 (acyl-CoA hydrolase)

The same reaction in each source database:
- SABIO-RK 12798: H2O + 2-Methylbut-2-enoyl-CoA = Coenzyme A + 2-Methylbut-2-enoate
